Organism: Homo sapiens
Source: CollecTRI2
Regulator class: DNA-binding transcription factor
Content: signed links from curated resources and from text mining of abstracts (ExTRI2); counts in brackets are statements of an increase or a decrease

Activated targets (12):
- CDH5 (cadherin 5): ExTRI2 (2 up, 0 down); PMID 37406957
- TIE1 (tyrosine kinase with immunoglobulin like and EGF like domains 1): ExTRI2; PMID 9973326
- ELOVL5 (ELOVL fatty acid elongase 5): ExTRI2; PMID 29628936
- CD3D (CD3 delta subunit of T-cell receptor complex): TFactS; PMID 12324448
- VCP (valosin containing protein): ExTRI2, HTRI, TRRUST, SIGNOR, GEREDB, DoRothEA_A (10 up, 0 down); PMID 18544453, 17368566, 30504720
- MUC15 (mucin 15, cell surface associated): ExTRI2; PMID 33116591
- NOS2 (nitric oxide synthase 2): ExTRI2; PMID 12896968
- TEK (TEK receptor tyrosine kinase): ExTRI2, TRRUST (3 up, 0 down); PMID 10347098, 10347092, 11967990
- ANPEP (alanyl aminopeptidase, membrane): ExTRI2; PMID 14507917
- BLK (BLK proto-oncogene, Src family tyrosine kinase): ExTRI2, NTNU Curated (4 up, 1 down); PMID 14970218, 8756667
- JAM2 (junctional adhesion molecule 2): ExTRI2; PMID 19164472
- KDR (kinase insert domain receptor): ExTRI2; PMID 37406957

Repressed targets (2):
- NT5E (5'-nucleotidase ecto): ExTRI2 (0 up, 2 down); PMID 28667437
- ATXN2 (ataxin 2): ExTRI2 (1 up, 1 down); PMID 29628936

Targets with no sign in the literature, given a positive sign by the database's default rules (4):
- CD79A (CD79a molecule): ExTRI2; PMID 8756667
- LCK (LCK proto-oncogene, Src family tyrosine kinase): ExTRI2; PMID 8756667
- PRNCR1 (prostate cancer associated non-coding RNA 1): ExTRI2; PMID 35166984
- LYN (LYN proto-oncogene, Src family tyrosine kinase): ExTRI2; PMID 8756667

Regulator: ELF2 (E74 like ETS transcription factor 2)
